TRIM24: pathway-derived functional interactions
Reactome functional interaction network. Organism: Homo sapiens.

- TRIM24 is acted on by [expression control] CTCF, RAD21, TAF1.
- TRIM24 is functionally linked, without direction, to [same complex, shared input] MAP2K1, MAP2K2, MAPK1, MAPK3, MARK3, PIK3CA, PIK3R1, PLCG1.
- TRIM24 is functionally linked, without direction, to [same reaction] AR, NCOA2.
- TRIM24 is inhibited by (-) [inhibition, same complex, shared input] KSR1.
- TRIM24 is inhibited by (-) [inhibition, shared input] BRAF.
- TRIM24 is inhibited by (-) [inhibition] HRAS, KRAS, NRAS, PEBP1, RAF1, YWHAB.